8-O-methyl-5,10-dihydroxy-fusarubinaldehdye (cpd32958) in ModelSEED biochemistry

formula C16H16O7, charge 0, mass 320.298; SMILES COc1cc(OC)c2c(O)c(C=O)c(CC(C)=O)c(O)c2c1O; InChIKey YPNXOCUYGUZFEQ-UHFFFAOYSA-N

MetaCyc CPD-18185

Formed in:
- 8-O-methylfusarubin alcohol => 8-O-methyl-5,10-dihydroxy-fusarubinaldehdye (rxn43162)
- NADPH + O2 + H+ + 8-O-methyl-5-hydroxy-fusarubinaldehyde => H2O + NADP + 8-O-methyl-5,10-dihydroxy-fusarubinaldehdye (rxn48043)